A model describing the relationships between after-ripening (AR)-regulated genes, AR as a distinct developmental process, and the role of exogenous and endogenous ABA in the regulation of the seed transcriptome
Seed after-ripening is a discrete developmental pathway associated with specific gene networks in Arabidopsis. Esther Carrera, et al. Plant J. 2008 Jan;53(2):214-224. PMC2254144, F6

A model describing the relationships between after-ripening (AR)-regulated genes, AR as a distinct developmental process, and the role of exogenous and endogenous ABA in the regulation of the seed transcriptome. (a) Thin arrows indicate developmental processes; thick arrows indicate the influence of specific factors on developmental pathways. Superscript numbers indicate pre (1) and post (2) AR states of unimbibed seeds. A dotted line is used to indicate imbibed seeds induced into a secondary dormancy state. Prior to seed desiccation both AR and dormancy (D) are activated, dormancy by ABA action, AR by an independent unknown mechanism. Following desiccation unimbibed seeds go through a process of dry AR. Freshly harvested imbibed seeds are dormant through the action of ABA, and ‘AR-downregulated’ genes are expressed. Following AR imbibed seeds express ‘AR-upregulated’ and ‘germination-upregulated’ genes. Exogenously applied ABA can inhibit the completion of germination in AR seeds, but does not alter the expression of these gene sets, or reimpose expression of ‘AR-downregulated’ genes. Imbibed AR seeds can be reintroduced into a secondary D state, which reimposes upregulation of ‘AR-downregulated’ gene set expression and downregulation of ‘AR-upregulated’ gene set expression. (b) The relationship between AR and two genes regulating ABA synthesis (ABA1) or perception (LPP2). ABA1 is a member of the ‘AR-downregulated’ gene set, and itself regulates 121 genes (differentially regulated in the D > aba1-1 F comparison, Table S1), and LPP2 is a member of the ‘AR-upregulated’ gene set, which has previously been shown to reduce sensitivity of the seed to ABA (). RD29B is a member of the ‘AR-downregulated’ gene set, itself regulated by ABA ().

Text mining of the figure suggests these Homo sapiens genes: ABI1
